Pathway figure: Schematic presentation of Nrf2 signaling pathway
Paper: Nrf2 Signaling Pathway in Chemoprotection and Doxorubicin Resistance: Potential Application in Drug Discovery. Sepideh Mirzaei, et al. Antioxidants (Basel). 2021 Mar;10(3):349. PMC7996755, F1
Text mining of the figure suggests these Homo sapiens genes: RBX1, CUL3, KEAP1, GCLM, GCLC

Caption: A schematic presentation of Nrf2 signaling pathway. Oxidative stress induces nuclear translocation of Nrf2 to promote antioxidant activity via up-regulating HO-1, NQO1, and GCLM.
